SELL
Organism: Homo sapiens
Source: CellChatDB complex, pathway

Members (5):
- CD34, GLYCAM1, MADCAM1, PODXL, SELL